Causal activity model. Organism: Mus musculus.

1. activity of Kcnj11 [genetic interaction: PMID 16501027]
   occurs in: heart [PMID 16501027]
   is causally upstream of or within potassium channel activity [genetic interaction: PMID 16501027]

2. activity of Kcnj11 [genetic interaction: PMID 16501027]
   occurs in: heart [PMID 16501027]
   is causally upstream of or within action potential [genetic interaction: PMID 16501027]

3. activity of Kcnj8 [genetic interaction: PMID 16501027]
   occurs in: heart [PMID 16501027]
   is causally upstream of or within potassium channel activity [genetic interaction: PMID 16501027]

4. activity of Kcnj8 [genetic interaction: PMID 16501027]
   occurs in: heart [PMID 16501027]
   is causally upstream of or within action potential [genetic interaction: PMID 16501027]

5. activity of Kcnj8 [genetic interaction: PMID 16501027]
   is causally upstream of or within determination of adult lifespan [genetic interaction: PMID 16501027]

6. activity of Kcnj11 [genetic interaction: PMID 16501027]
   is causally upstream of or within determination of adult lifespan [genetic interaction: PMID 16501027]

7. activity of Kcnj11 [genetic interaction: PMID 16501027]
   is causally upstream of or within ventricular cardiac muscle tissue development [genetic interaction: PMID 16501027]

8. activity of Kcnj11 [genetic interaction: PMID 16501027]
   is causally upstream of or within response to stress [genetic interaction: PMID 16501027]

9. activity of Kcnj8 [genetic interaction: PMID 16501027]
   is causally upstream of or within ventricular cardiac muscle tissue development [genetic interaction: PMID 16501027]

10. activity of Kcnj8 [genetic interaction: PMID 16501027]
   is causally upstream of or within response to stress [genetic interaction: PMID 16501027]

Gene products: Kcnj11, Kcnj8

Model: Kcnj8, Kcnj11 mouse PMID:16501027